Organism: Homo sapiens
Category: Metabolite Pathway / Metabolic

Summary:
Phosphatidylethanolamines (PE) are a class of phospholipids that incorporate a phosphoric acid headgroup into a diacylglycerol backbone. They are the second most abundant phospholipid in eukaryotic cell membranes, and contrary to phosphatidylcholine, it is concentrated with phosphatidylserine in the cell membrane's inner leaflet. In Homo sapiens, there exist two phosphatidylethanolamine biosynthesis pathways. In the visualization, all enzymes that are dark green in colour are membrane-localized. The first pathway synthesizes phosphatidylethanolamine from ethanolamine via the Kennedy pathway. First, the cytosol-localized enzyme choline/ethanolamine kinase catalyzes the conversion of choline into phosphocholine. Second, choline-phosphate cytidylyltransferase, localized to the endoplasmic reticulum membrane, catalyzes the conversion of phosphocholine to CDP-choline. Last, choline/ethanolaminephosphotransferase catalyzes phosphatidylcholine biosynthesis from CDP-choline. It requires either magnesium or manganese ions as cofactors. Phosphatidylethanolamine is also synthesized from phosphatidylserine at the mitochondrial inner membrane by phosphatidylserine decarboxylase. Phosphatidylserine, itself, is synthesized using a base-exchange reaction with phosphatidylcholine. This reaction is catalyzed by phosphatidylserine synthase which is located in the endoplasmic reticulum membrane.

Steps:
1. Ethanolamine + Adenosine triphosphate => Adenosine diphosphate + Hydrogen Ion + O-Phosphoethanolamine; enzyme: Choline kinase alpha (CHKA); EC 2.7.1.82
2. Cytidine triphosphate + O-Phosphoethanolamine => CDP-Ethanolamine + Pyrophosphate; enzyme: Ethanolamine-phosphate cytidylyltransferase (PCYT2); EC 2.7.7.14
3. DG(9D3/11M3/0:0) + CDP-Ethanolamine => Cytidine monophosphate + PE(9D3/11M3); enzyme: Choline/ethanolaminephosphotransferase 1 (CEPT1)
4. PC(9D3/11M3) + L-Serine => PS(9D3/11M3) + Choline; enzyme: Phosphatidylserine synthase 1 (PTDSS1); EC 2.7.8.-
5. PS(9D3/11M3) => PE(9D3/11M3) + Carbon dioxide; enzyme: Phosphatidylserine decarboxylase proenzyme (PISD)

Linked pathways:
Phosphatidylcholine Biosynthesis via PC(9D3/11M3)

Proteins:
Phosphatidylserine synthase 1 (PTDSS1, P48651); Phosphatidylserine decarboxylase proenzyme (PISD, Q9UG56); Ethanolamine-phosphate cytidylyltransferase (PCYT2, Q99447); Choline/ethanolaminephosphotransferase 1 (CEPT1, Q9Y6K0); Choline kinase alpha (CHKA, P35790)

Metabolites:
Adenosine diphosphate; Adenosine triphosphate; CDP-Ethanolamine; Carbon dioxide; Choline; Cytidine monophosphate; Cytidine triphosphate; DG(9D3/11M3/0:0); Ethanolamine; Hydrogen Ion; L-Serine; O-Phosphoethanolamine; PC(9D3/11M3); PE(9D3/11M3); PS(9D3/11M3); Pyrophosphate

References:
PMID 22791820, PMID 10893425, PMID 19915674, PMID 1618328, PMID 16554811, PMID 15489334, PMID 9083101, PMID 14702039

Pathway: Phosphatidylethanolamine Biosynthesis PE(9D3/11M3) (SMP0030354, PW031236)